Fatty acid biosynthesis in Vibrio vulnificus (strain YJ016)

Class: Lipid metabolism

Member: Acyl carrier protein, gene acpP (VV1276), UniProt Q7MLZ9
  Location: Cytoplasm
  Function: Carrier of the growing fatty acid chain in fatty acid biosynthesis.
  Evidence for the pathway: by sequence model
Member: 3-hydroxydecanoyl-[acyl-carrier-protein] dehydratase, gene fabA (VV1662), UniProt Q7M7J5, EC 4.2.1.59, 5.3.3.14
  a (3R)-hydroxyacyl-[ACP] = a (2E)-enoyl-[ACP] + H2O [RHEA:13097]
  (3R)-hydroxydecanoyl-[ACP] = (2E)-decenoyl-[ACP] + H2O [RHEA:41860]
  (2E)-decenoyl-[ACP] = (3Z)-decenoyl-[ACP] [RHEA:23568]
  Location: Cytoplasm
  Evidence for the pathway: by sequence model
Member: Beta-ketoacyl-[acyl-carrier-protein] synthase III 1, gene fabH1 (VV1273), UniProt Q7M7J9, EC 2.3.1.180
  malonyl-[ACP] + acetyl-CoA + H(+) = 3-oxobutanoyl-[ACP] + CO2 + CoA [RHEA:12080]
  Location: Cytoplasm
  Function: Catalyzes the condensation reaction of fatty acid synthesis by the addition to an acyl acceptor of two carbons from malonyl-ACP. Catalyzes the first condensation reaction which initiates fatty acid synthesis and may therefore play a role in governing the total rate of fatty acid production. Possesses both acetoacetyl-ACP synthase and acetyl transacylase activities. Its substrate specificity determines the biosynthesis of branched-chain and/or straight-chain of fatty acids.
  Evidence for the pathway: by sequence model
Member: Beta-ketoacyl-[acyl-carrier-protein] synthase III 2, gene fabH2 (VVA0906), UniProt Q7M7I3, EC 2.3.1.180
  malonyl-[ACP] + acetyl-CoA + H(+) = 3-oxobutanoyl-[ACP] + CO2 + CoA [RHEA:12080]
  Location: Cytoplasm
  Function: Catalyzes the condensation reaction of fatty acid synthesis by the addition to an acyl acceptor of two carbons from malonyl-ACP. Catalyzes the first condensation reaction which initiates fatty acid synthesis and may therefore play a role in governing the total rate of fatty acid production. Possesses both acetoacetyl-ACP synthase and acetyl transacylase activities. Its substrate specificity determines the biosynthesis of branched-chain and/or straight-chain of fatty acids.
  Evidence for the pathway: by sequence model
Member: Enoyl-[acyl-carrier-protein] reductase [NADH] 1, gene fabV1 (VV1437), UniProt Q7MLJ0, EC 1.3.1.9
  a 2,3-saturated acyl-[ACP] + NAD(+) = a (2E)-enoyl-[ACP] + NADH + H(+) [RHEA:10240]
  Function: Involved in the final reduction of the elongation cycle of fatty acid synthesis (FAS II). Catalyzes the reduction of a carbon-carbon double bond in an enoyl moiety that is covalently linked to an acyl carrier protein (ACP).
  Evidence for the pathway: by sequence model
Member: Enoyl-[acyl-carrier-protein] reductase [NADH] 2, gene fabV2 (VVA0771), UniProt Q7ME99, EC 1.3.1.9
  a 2,3-saturated acyl-[ACP] + NAD(+) = a (2E)-enoyl-[ACP] + NADH + H(+) [RHEA:10240]
  Evidence for the pathway: by sequence model
